5-Dehydro-D-fructose (cpd00234) in ModelSEED biochemistry

formula C6H10O6, charge 0, mass 178.0; SMILES O=C(CO)[C@@H](O)[C@H](O)C(=O)CO; InChIKey AWQIYVPBMVSGCL-PHDIDXHHSA-N

Synonyms: 5-Ketofructose; 5-keto-D-fructose; D-threo-2,5-Hexodiulose; D-threo-hexo-2,5-diulose

KEGG C00273; MetaCyc CPD-382; ChEBI 17011

Formed in:
- NADP + D-Fructose <=> NADPH + H+ + 5-Dehydro-D-fructose (rxn00631, EC 1.1.1.124, 1.14.13.50)
- NADP + L-Sorbose <=> NADPH + H+ + 5-Dehydro-D-fructose (rxn01239, EC 1.1.1.123)
- O2 + L-Sorbose => H2O2 + 5-Dehydro-D-fructose (rxn01240, EC 1.1.3.11)
- D-Fructose + A <=> 5-Dehydro-D-fructose + AH2 (rxn05905, EC 1.1.99.11)
- L-Sorbose + A <=> 5-Dehydro-D-fructose + AH2 (rxn06026, EC 1.1.99.12)
- D-Fructose + Acceptor <=> 5-Dehydro-D-fructose + Donor-H2 (rxn19733, EC 1.1.1.124, 1.1.99.11)
- L-Sorbose + Acceptor <=> 5-Dehydro-D-fructose + Donor-H2 (rxn27206, EC 1.1.99.12)
- NADP + beta-D-Fructose <=> NADPH + H+ + 5-Dehydro-D-fructose (rxn36725, EC 1.1.1.124)
- O2 + keto-L-sorbose => H2O2 + 5-Dehydro-D-fructose (rxn40844, EC 1.1.3.11)
- NADP + keto-L-sorbose <=> NADPH + H+ + 5-Dehydro-D-fructose (rxn41559, EC 1.1.1.123)
- Acceptor + keto-L-sorbose <=> 5-Dehydro-D-fructose + Donor-H2 (rxn48454, EC 1.1.99.12)
- Sulfur-Acceptors + keto-L-sorbose <=> 2 H+ + 5-Dehydro-D-fructose + Donor-H2 (rxn48925)
- D-Fructose + a ubiquinone <=> 5-Dehydro-D-fructose + a ubiquinol (rxn49472)
- D-Fructose + Ubiquinones <=> 5-Dehydro-D-fructose + Ubiquinols (rxn59955)